Organism: Plasmodium falciparum 3D7
Source: Malaria Parasite Metabolic Pathways (MPMP)

Roles in the map and the genes that fill them:
- APC: PF3D7_0624500 (anaphase-promoting complex subunit 11, putative); PF3D7_1217600 (anaphase-promoting complex subunit 10, putative)
- Apc 3: PF3D7_0501700 (anaphase-promoting complex subunit 3, putative)
- Aurora (EC 2.7.11.1): PF3D7_0309200 (serine/threonine protein kinase ark2, putative)
- CBF3: PF3D7_1367000 (suppressor of kinetochore protein 1, putative)
- Cdc20: PF3D7_1026400 (cell division cycle protein 20 homolog, putative)
- CENP-A: PF3D7_1333700 (histone H3-like centromeric protein CSE4)
- CENP-C: PF3D7_1021800 (schizont egress antigen-1)
- Cohesin: PF3D7_0414000 (structural maintenance of chromosomes protein 3, putative); PF3D7_0509100 (structural maintenance of chromosomes protein 4); PF3D7_1130700 (structural maintenance of chromosomes protein 1, putative)
- cohesin: PF3D7_1440100 (cohesin complex subunit, putative)
- cohesins: PF3D7_1456500 (STAG domain-containing protein, putative)
- Dam1: PF3D7_0614400 (pre-mRNA-splicing factor CWF7, putative)
- Dynein: PF3D7_0729800 (dynein light chain, putative); PF3D7_0729900 (dynein heavy chain, putative); PF3D7_0822500 (leucine-rich repeat protein dynein light chain 1); PF3D7_0927500 (dynein light chain, putative); PF3D7_1020100 (flagellar outer arm dynein-associated protein, putative); PF3D7_1020300 (cytoplasmic dynein intermediate chain, putative); PF3D7_1023100 (dynein heavy chain, putative); PF3D7_1114000 (dynein light chain Tctex-type, putative); PF3D7_1122900 (dynein heavy chain, putative); PF3D7_1213600 (dynein light chain 1, putative); PF3D7_1357300 (dynein light chain, putative); PF3D7_1426300 (dynein intermediate chain, putative); PF3D7_1465800 (dynein beta chain, putative)
- dynein light chain, putative: PF3D7_1420800
- EB1, microtubule-associated protein RP/EB family, putative: PF3D7_0307300 (microtubule-associated protein RP/EB family, putative)
- Fta1: PF3D7_1219700 (raf kinase inhibitor)
- Histone H3: PF3D7_0610400 (histone H3)
- Histone H4: PF3D7_1105000 (histone H4)
- MCAK: PF3D7_1245100 (kinesin-13, putative)
- Ndc80: PF3D7_0616200 (kinetochore protein NDC80, putative)
- Pcs1: PF3D7_0914100 (conserved Plasmodium protein, unknown function)
- PP1 (EC 3.1.3.16): PF3D7_0314400 (serine/threonine protein phosphatase 6, putative); PF3D7_1414400 (serine/threonine protein phosphatase PP1); PF3D7_1423300 (serine/threonine protein phosphatase 7); PF3D7_1466100 (protein phosphatase containing kelch-like domains)
- RanGAP1: PF3D7_1117700 (GTP-binding nuclear protein RAN/TC4)
- Spindle checkpoint (EC 2.7.11.1): PF3D7_0719200 (NIMA related kinase 4)
- Spindle checkpoint: PF3D7_0826700 (receptor for activated c kinase)

This is the pathway Putative organization of the kinetochore

Category: Genetic Information Processing > Chromosome structure (Mitosis and Chromosome Separation)
